MNXR100181: Hydrolysis of glucomannan

Reaction: D-glucose (MNXM1364061) + 3 D-mannose (MNXM1364107) = Glucomannan (n=4 repeat units, glc beta-1,4 man) (MNXM146569) + 3 H2O (WATER)
Not balanced or not checked.
Compounds:
- D-glucose (MNXM1364061; chebi:4167), C6H12O6, charge 0, SMILES OC[C@H]1OC(O)[C@H](O)[C@@H](O)[C@@H]1O
- D-mannose (MNXM1364107; chebi:4208), C6H12O6, charge 0, SMILES OC[C@H]1OC(O)[C@@H](O)[C@@H](O)[C@@H]1O
- Glucomannan (n=4 repeat units, glc beta-1,4 man) (MNXM146569; biggM:glcman4)
- H2O (WATER; mnx:WATER), H2O, charge 0, SMILES [H]O[H]

The same reaction in each source database:
- BiGG GLCMAN4 (Hydrolysis of glucomannan): D-Glucose + 3 D-Mannose = 3 H2O H2O + Glucomannan (n=4 repeat units, glc beta-1,4 man)
